# 17alpha-Hydroxyprogesterone acetaldehyde-lyase
KEGG reaction R01841

## Equation
17alpha-Hydroxyprogesterone <=> Androstenedione + Acetaldehyde

## Pathways
- Steroid hormone biosynthesis
